Relations of Homo sapiens PHF10 in Comparative Toxicogenomics Database, through Pathway Commons
This database curates links between chemicals and genes. Its gene-to-gene pairs are inferred by rule, often only because both genes are linked to the same chemical, so the cited papers may not show a direct effect.

PHF10 has its expression controlled by CYP3A4 [PMID 33884520]; NOG [PMID 27188386].
PHF10 has its state changed by OGA.
PHF10 is affected by (-)-demecolcine [PMID 23649840]; 2,3,7,8-tetrachlorodibenzodioxine [PMID 21632981]; Copper [PMID 20971185]; FR900359 [PMID 37730182]; Lactic Acid [PMID 30851411]; N(alpha)-methyl-L-tryptophan [PMID 31054353]; aflatoxin B1 [PMID 27153756]; aristolochic acid A [PMID 33212167]; atrazine [PMID 22378314, 25929836]; benzo[a]pyrene [PMID 27901495]; butanal [PMID 26079696]; caffeine [PMID 35688186]; cobalt dichloride [PMID 19376846]; coumarin [PMID 35688186]; coumestrol [PMID 19167446]; cyclosporin A [PMID 25562108]; dorsomorphin [PMID 27188386]; enzyme inhibitor [PMID 23301498]; formaldehyde [PMID 23649840]; menadione [PMID 20044591]; methyl methanesulfonate [PMID 23649840]; methylparaben [PMID 31745603]; ozone [PMID 35430440]; quercetin [PMID 21632981]; silicon dioxide [PMID 25895662].
PHF10 is affected by uranium atom [PMID 15672453]; valproic acid [PMID 23179753, 24935251, 25979313, 26272509, 27188386, 28001369].